MNXR203677: reaction in the MetaNetX namespace

Reaction: 2-amino-4-oxopteridine-6-carboxylate (MNXM21390) + H2O2 (MNXM732620) = hnu (MNXM517) + 2-amino-4-oxopteridine-6-carbaldehyde (MNXM723514) + O2 (MNXM735438) + H2O (WATER)
Not balanced or not checked.
Compounds:
- 2-amino-4-oxopteridine-6-carboxylate (MNXM21390; chebi:232624), C7H4N5O3, charge -1, SMILES NC1=NC2=NC=C(C(=O)[O-])N=C2C(=O)N1
- H2O2 (MNXM732620; chebi:16240), H2O2, charge 0, SMILES [H]OO[H]
- hnu (MNXM517; chebi:30212)
- 2-amino-4-oxopteridine-6-carbaldehyde (MNXM723514; chebi:70981), C7H5N5O2, charge 0, SMILES NC1=NC2=NC=C(C=O)N=C2C(=O)N1
- O2 (MNXM735438; chebi:15379), O2, charge 0, SMILES O=O
- H2O (WATER; mnx:WATER), H2O, charge 0, SMILES [H]O[H]

The same reaction in each source database:
- Rhea 83015: 2-amino-4-oxopteridine-6-carbaldehyde + hnu + O2 + H2O = 2-amino-4-oxopteridine-6-carboxylate + H2O2 + H(+)
